SRPK2 (SRSF protein kinase 2)
Homo sapiens, CollecTRI2

Regulator class: candidate transcription cofactor
Content: signed links from curated resources and from text mining of abstracts (ExTRI2); counts in brackets are statements of an increase or a decrease

Activated targets (9):
- E2F1 (E2F transcription factor 1): ExTRI2; PMID 31833327
- DDX23 (DEAD-box helicase 23): ExTRI2; PMID 18425142
- SRSF2 (serine and arginine rich splicing factor 2): ExTRI2; PMID 21157427
- CCNA1 (cyclin A1): ExTRI2 (3 up, 0 down); PMID 18559500
- IL6 (interleukin 6): ExTRI2; PMID 35153686
- CCND1 (cyclin D1): ExTRI2, SIGNOR (4 up, 0 down); PMID 19592491
- FASN (fatty acid synthase): ExTRI2; PMID 36096767
- SREBF1 (sterol regulatory element binding transcription factor 1): ExTRI2; PMID 37129868
- TNF (tumor necrosis factor): ExTRI2; PMID 35153686

Repressed targets (4):
- IL10 (interleukin 10): ExTRI2; PMID 35153686
- NECTIN1 (nectin cell adhesion molecule 1): ExTRI2; PMID 26058814
- NUMB (NUMB endocytic adaptor protein): ExTRI2 (0 up, 4 down); PMID 31898732, 30724469
- TP53 (tumor protein p53): ExTRI2 (0 up, 4 down); PMID 31898732, 30724469

Targets with no sign in the literature, given a positive sign by the database's default rules (3):
- MRC1 (mannose receptor C-type 1): ExTRI2; PMID 35153686
- ACSL3 (acyl-CoA synthetase long chain family member 3): ExTRI2; PMID 37993451
- AIF1 (allograft inflammatory factor 1): ExTRI2; PMID 35153686
